Organism: Escherichia coli K-12 MG1655
General function: transcription, DNA-templated
Specific function: May regulate the transcription of the frlABCD operon.

Gene Ontology:
Function: DNA binding; sequence-specific DNA binding transcription factor activity; transcription, DNA-templated

Protein: HTH-type transcriptional regulator FrlR (frlR, b3375, UniProt P45544)